PARN (Homo sapiens): relations recorded in Comparative Toxicogenomics Database
Pathway Commons computed the links between genes from records about chemicals. Many just mean that two genes share a chemical or a treatment in the cited papers.

PARN has its expression controlled by INS [PMID 28628672].
PARN has its state changed by OGA.
PARN is affected by 3-isobutyl-1-methyl-7H-xanthine [PMID 28628672]; 4,4'-sulfonyldiphenol [PMID 31601247]; Aflatoxin B2 alpha [PMID 30157460]; Arsenic Trioxide [PMID 25258189]; FR900359 [PMID 37730182]; N(alpha)-methyl-L-tryptophan [PMID 31054353]; Vitamin E [PMID 19244175]; aflatoxin B1 [PMID 30157460]; all-trans-retinoic acid [PMID 33167477]; aristolochic acid A [PMID 33212167]; atrazine [PMID 22378314]; benzo[a]pyrene [PMID 20064835, 20106945, 21632981, 27901495, 30157460]; benzo[e]pyrene [PMID 30157460]; bisphenol A [PMID 31601247]; bisphenol F [PMID 28628672, 31601247]; bleomycin A5 [PMID 21040473]; caffeine [PMID 35688186]; cisplatin [PMID 19561079]; copper(II) sulfate [PMID 19549813]; dexamethasone [PMID 28628672]; enzyme inhibitor [PMID 23301498]; indometacin [PMID 28628672]; ivermectin [PMID 32959892]; methapyrilene [PMID 30157460]; potassium dichromate [PMID 23718831].
PARN is affected by ribonucleotide; valproic acid [PMID 25979313].